yurHG
Bacillus subtilis 168, DBTBS 4.1

Genes
Genes Synonyms Direction Genome position Function COG ID
yurH pucF - 3342433..3343671 COG0624E
yurG pucG - 3340193..3341443

yurG-BAC  

Operon evidence: Genome analysis
Reference: Beier L, et al. (2002)

Promoters

Binding factor Regulation Location Absolute position Binding seq.(cis-element) Experimental evidence
PucR Positive -81:-46 3343743..3343778 TGGATACTGTGGCTAAAAAATAAACGTTTTTTTGGT Beier L, et al. (2002): DP
SigA Promoter -41:+6 3343692..3343738 CTGTCAATGAACTATCATGTTGCTCCTTCTATAATGAAGTCACCATA Beier L, et al. (2002): PE HM

Terminator

Terminator sequence Absolute position Position from stop codon Free energy [kcal/mol] Downstream of
GAAAAGCTTGCGGAACTCCGCAAGCTTTTTAACGATATGA
     >>>>>>>>    <<<<<<<<
3341140..3341159
-966..-947
-15.4
yurG
